ubiquitin carboxyl-terminal hydrolase 19
KEGG ortholog K11847
Symbol: USP19
EC: 3.4.19.12

## Functional classification
- KEGG Orthology (KO) > Brite Hierarchies > Protein families: metabolism > Peptidases and inhibitors
- KEGG Orthology (KO) > Brite Hierarchies > Protein families: genetic information processing > Ubiquitin system
- Enzymes > 3. Hydrolases > 3.4  Acting on peptide bonds (peptidases) > 3.4.19  Omega peptidases > 3.4.19.12  ubiquitinyl hydrolase 1
- Peptidases and inhibitors > Cysteine peptidases > Family C19: ubiquitin-specific protease family
- Ubiquitin system > Deubiquitinating enzyme (DUB) > Ubiquitin-specific proteases (UBPs) > UBP/USP

## Genes in model organisms
- Homo sapiens (human): USP19
- Mus musculus (house mouse): Usp19
- Caenorhabditis elegans (nematode): F07A11.4
- Rattus norvegicus (rat): Usp19
- Danio rerio (zebrafish): usp19

## Cross-references
- GO: 0004843

## References
- Altun M et al. Ubiquitin-specific protease 19 (USP19) regulates hypoxia-inducible factor 1alpha (HIF-1alpha) during hypoxia. J Biol Chem 287:1962-9 (2012) doi:10.1074/jbc.M111.305615
